Organism: Bacillales
Source: RegPrecise 3
Regulator type: Transcription factor
Regulation mode: repressor
Genomes: Bacillus clausii KSM-K16 (8 genes); Oceanobacillus iheyensis HTE831 (11 genes); Bacillus subtilis subsp. subtilis str. 168 (10 genes); Bacillus cereus ATCC 14579 (15 genes); Geobacillus kaustophilus HTA426 (8 genes); Bacillus halodurans C-125 (9 genes); Bacillus licheniformis DSM 13 (13 genes); Bacillus pumilus SAFR-032 (10 genes); Paenibacillus sp. JDR-2 (10 genes); Bacillus amyloliquefaciens FZB42 (10 genes); Anoxybacillus flavithermus WK1 (8 genes)
Most common sites: CTATTAGTACCTAGTC, AAATTAGTACCAAGTA, AAATTAGTACCAAGTC, GAATTAGTACCTGATA, GATCAGGTACTAATAC, AAATTAGTACTAAATA

Regulated gene orthologs, most conserved first:
- fabHA (3-oxoacyl-[acyl-carrier-protein] synthase, KASIII (EC 2.3.1.41)): 11 of 11 genomes (ABC2547, OB1204, BSU11330, BC1173, GK0804, BH2883, BLi01221, BPUM_1057, Pjdr2_3493, RBAM_011330, Aflv_2140)
- fabF (3-oxoacyl-[acyl-carrier-protein] synthase, KASII (EC 2.3.1.41)): 11 of 11 genomes (ABC2546, OB1205, BSU11340, BC1174, GK0805, BH2882, BLi01222, BPUM_1058, Pjdr2_3489, RBAM_011340, Aflv_2139)
- fapR (Transcriptional regulator of fatty acid biosynthesis): 11 of 11 genomes (ABC2304, OB1521, BSU15880, BC3852, GK1187, BH2494, BLi01809, BPUM_1487, Pjdr2_3495, RBAM_015710, Aflv_1775)
- plsX (Fatty acid/phospholipid synthesis protein): 11 of 11 genomes (ABC2303, OB1522, BSU15890, BC3851, GK1188, BH2493, BLi01810, BPUM_1488, Pjdr2_3494, RBAM_015720, Aflv_1774)
- fabD (Malonyl CoA-acyl carrier protein transacylase (EC 2.3.1.39)): 11 of 11 genomes (ABC2302, OB1523, BSU15900, BC3850, GK1189, BH2492, BLi01811, BPUM_1489, Pjdr2_3492, RBAM_015730, Aflv_1773)
- fabG (3-oxoacyl-[acyl-carrier protein] reductase (EC 1.1.1.100)): 11 of 11 genomes (ABC2301, OB1524, BSU15910, BC3849, GK1190, BH2491, BLi01812, BPUM_1490, Pjdr2_3491, RBAM_015740, Aflv_1772)
- acpA (Acyl carrier protein): 11 of 11 genomes (ABC2300, OB1525, BSU15920, BC3848, GK1191, BH2490, BLi01813, BPUM_1491, Pjdr2_3490, RBAM_015750, Aflv_1771)
- fabI (Enoyl-[acyl-carrier-protein] reductase [NADH] (EC 1.3.1.9)): 10 of 11 genomes (ABC2517, OB0223, BSU11720, BC1216, GK0834, BH2843, BLi01266, BPUM_1101, RBAM_011730, Aflv_2107)
- fabHB (3-oxoacyl-[acyl-carrier-protein] synthase III (EC 2.3.1.41)): 5 of 11 genomes (BSU10170, BH0764, BLi01097, Pjdr2_1440, RBAM_010400)
- plsC (1-acyl-sn-glycerol-3-phosphate acyltransferase (EC 2.3.1.51)): 5 of 11 genomes (BSU09540, BC0228, BLi01022, BPUM_0903, RBAM_009770)
- accB (Biotin carboxyl carrier protein of acetyl-CoA carboxylase): 3 of 11 genomes (OB1886, BC4184, BLi02606)
- accC (Biotin carboxylase of acetyl-CoA carboxylase (EC 6.3.4.14)): 3 of 11 genomes (OB1885, BC4183, BLi02605)
- yqhY (Hypothetical protein): 3 of 11 genomes (OB1884, BC4182, BLi02604)
- BC3159 (Bifunctional nucleotide sugar epimerase/hydrolase): 1 of 11 genomes (BC3159)
- BPUM_0755 (Bifunctional nucleotide sugar epimerase/hydrolase): 1 of 11 genomes (BPUM_0755)
- rnc (DsRNA-specific ribonuclease): 1 of 11 genomes (Pjdr2_3488)

Regulog: FapR - Bacillales
Biological process: Fatty acid biosynthesis
Effector: Malonyl-CoA
Regulator family: FapR
